# Ribosomal-protein L-alanine
KEGG compound C03803
Also called: Ribosomal-protein N-terminal-L-alanine

Properties:
- Formula: C3H7N2OR

Reactions:
- Acetyl-CoA + Ribosomal-protein L-alanine <=> CoA + Ribosomal-protein N-acetyl-L-alanine (R04316, EC 2.3.1.266, 2.3.1.267)

Comment:
- Generic compound in reaction hierarchy

Cross-references:
- PubChem: 6552
